WWP1 (WW domain containing E3 ubiquitin protein ligase 1)
Homo sapiens, TRRUST v2

Content: regulatory links found by sentence-based text mining and checked by hand

Repressed targets (2):
- ERBB4 (erb-b2 receptor tyrosine kinase 4): PMID 19561640
- TGFBR1 (transforming growth factor beta receptor 1): PMID 15221015

Targets, direction not stated (1):
- SPART (spartin): PMID 19307600
